Organism: Homo sapiens
Type: transporter
Location: Multi-pass membrane protein; Basolateral cell membrane
General function: Involved in anion transport
Specific function: Electrogenic sodium/bicarbonate cotransporter with a Na(+):HCO3(-) stoichiometry varying from 1:2 to 1:3. May regulate bicarbonate influx/efflux at the basolateral membrane of cells and regulate intracellular pH
Domains: Band_3_cyto; (PF07565), HCO3_cotransp (PF00955)

Associated metabolites:
Hydrogen carbonate; Sodium

Gene Ontology:
Component: integral to membrane; intrinsic to membrane; membrane part; membrane; cell part
Function: anion:anion antiporter activity; anion transmembrane transporter activity; inorganic anion exchanger activity; ion transmembrane transporter activity; substrate-specific transmembrane transporter activity; transmembrane transporter activity; transporter activity
Process: establishment of localization; ion transport; anion transport; transport

References:
PMID 15489334, PMID 14567693, PMID 15218065, PMID 9235899, PMID 9651366, PMID 10069984, PMID 12907161, PMID 11744745, PMID 11743927, PMID 12411514, PMID 12604466, PMID 14559244, PMID 12534288, PMID 12730338, PMID 15329059, PMID 15273250, PMID 15563508, PMID 15817634, PMID 10545938, PMID 15471865, PMID 15713912, PMID 15930088

Protein: Electrogenic sodium bicarbonate cotransporter 1 (gene SLC4A4, UniProt Q9Y6R1, HMDBP02966, locus 4q21); also called Na(+)/HCO3(-) cotransporter, Sodium bicarbonate cotransporter, Solute carrier family 4 member 4, kNBC1